V1-3: pathway-derived functional interactions
Reactome functional interaction network. Organism: Homo sapiens.

- V1-3 acts on [catalysis, same complex, shared input] VAV1, VAV2, VAV3.
- V1-3 acts on [catalysis] BTK, C2, C4A, C4B, GAB2, GRAP2, GRB2, ITK, LAT, LAT2, LCP2, PRKCQ, RAC1, SHC1, SOS1, TEC.
- V1-3 acts on and is acted on by [activation, catalysis, same complex, shared input] C1QA, C1QB, C1QC.
- V1-3 acts on and is acted on by [catalysis, same complex, shared input] CD247, CD3G, FCGR1A, FCGR2A, FCGR3A, IGHG1, IGHG2, IGHG3, IGHG4, IGHV, IGHV1-2, IGHV1-46, IGHV1-69, IGHV2-5, IGHV2-70, IGHV3-11, IGHV3-13, IGHV3-23, IGHV3-30, IGHV3-33, IGHV3-48, IGHV3-53, IGHV3-7, IGHV3-9, IGHV4-34, IGHV4-39, IGHV4-59, IGHV7-81, IGLC1, IGLC2, IGLC3, IGLC6, IGLC7, PLCG1, PLCG2, SYK.
- V1-3 acts on and is acted on by [catalysis, shared input] IGKC, IGKV1-12, IGKV1-16, IGKV1-17, IGKV1-33, IGKV1-39, IGKV1-5, IGKV1D-12, IGKV1D-16, IGKV2-29, IGKV2-30, IGKV2D-28, IGKV2D-30, IGKV2D-40, IGKV3-11, IGKV3-15, IGKV3-20, IGKV3D-20, IGKV4-1, IGKV5-2, IGLV, IGLV1-40, IGLV1-44, IGLV1-47, IGLV1-51, IGLV2-11, IGLV2-14, IGLV2-23, IGLV2-8, IGLV3-1, IGLV3-19, IGLV3-21, IGLV3-25, IGLV3-27, IGLV6-57, IGLV7-43, V1-11, V1-13, V1-16, V1-20, V1-5, V1-7, V1-9, V2-11, V2-15, V2-17, V2-19, V2-8, V3-2, V3-3, V3-4, V4-1, V4-2, V4-6, V5-1, V5-4, V5-6.
- V1-3 is acted on by [activation] CRP.
- V1-3 is acted on by [catalysis, same complex] LYN.
- V1-3 is acted on by [catalysis] FGR, FYN, HCK, SRC, YES1.
- V1-3 is functionally linked, without direction, to [same complex, shared input] CRK, DOCK1, ELMO1, ELMO2, FCAMR, FCER1A, FCER1G, FCGR2B, MS4A2, PIK3CA, PIK3CB, PIK3R1, PIK3R2, SERPING1.
- V1-3 is functionally linked, without direction, to [same complex] AMBP, C1R, C1S, IGHA1, IGHA2, IGHE, JCHAIN.
- V1-3 is functionally linked, without direction, to [shared input] ACTR2, ACTR3, ARPC1A, ARPC1B, ARPC2, ARPC3, ARPC4, ARPC5, MYH2, MYO1C.